Text mining of the figure suggests these Homo sapiens genes: METTL3, MALAT1, G6PD, TIMP3, FOXM1, MGA, ALKBH5, YTHDF2, YTHDF1, YTHDF3, EIF3A, ELF3

Caption: Some representative pathways of the involvement of m6A writers, readers and erasers in lung cancer. (A) METTL3 regulates YAP oncogene via direct m6A modification of its 5′-end allowing its YTHDF1/3-dependent enhancement of translation, and via indirect way by m6A-mediated stabilization of MALAT1 lncRNA, which in its turn sponges YAP-targeting miR-1914-3p. (B) METTL3-dependent deposition of m6A at 3′-UTR of G6PD-encoding mRNA enhances its translation via YTHDF2-dependent eIF2 recruitment leading to pro-oncogenic activation of the pentose phosphate pathway. (C) ALKBH5 demethylates TIMP3 and FOXM1 oncogenic mRNAs, causing increased stability of the former and increased translation of the latter.
Paper: RNA Modifications and Epigenetics in Modulation of Lung Cancer and Pulmonary Diseases. Pai-Chi Teng, et al. Int J Mol Sci. 2021 Oct;22(19):10592. PMC8508636, F1
Pathway figure: RNA Modifications and Epigenetics in Modulation of Lung Cancer and Pulmonary Diseases
